rebemide
Rattus norvegicus, Comparative Toxicogenomics Database, MeSH C016089

Interactions in context:
- [rebemide co-treated with decamethrin] results in increased activity of CAT protein (PMID 30884102)

Effects on cell and tissue processes:
- [decamethrin co-treated with rebemide] results in decreased dopamine biosynthetic process, in Serum (PMID 30884102)
- rebemide results in decreased dopamine biosynthetic process, in Serum (PMID 30884102)
- rebemide results in decreased glutathione biosynthetic process, in Plasma (PMID 30884102)
- [decamethrin co-treated with rebemide] results in increased norepinephrine biosynthetic process, in Serum (PMID 30884102)
- rebemide results in increased norepinephrine biosynthetic process, in Serum (PMID 30884102)
- [decamethrin co-treated with rebemide] results in decreased serotonin biosynthetic process, in Serum (PMID 30884102)
- rebemide results in decreased serotonin biosynthetic process, in Serum (PMID 30884102)
